Text mining of the figure suggests these Homo sapiens genes: AKT1, AKT2, AKT3, ALPP, ATHS, SLPI, CCL27, ATRNL1, PDLIM3, NAT10, ASRGL1, RUNX2

Caption: miR-147b-3p exerts an influence on the progression of osteoporosis by targeting NDUFA4 and regulating the PI3K/AKT signaling pathway
Paper: MiR-147b-3p promotes osteogenesis by targeting NDUFA4 and PI3K/AKT pathway. Yuanyuan Guo, et al. J Orthop Surg Res. 2025;20(NA). PMC11881348, F9
Pathway figure: MiR-147b-3p promotes osteogenesis by targeting NDUFA4 and PI3K/AKT pathway
